Thick ascending limb transporters
Rattus norvegicus pathway, WikiPathways WP3882
Classified as: Bartter disease; kidney loop of Henle thick ascending limb epithelial cell; regulatory pathway; transporting cell; kidney epithelial cell; transport pathway

This pathway shows the main transporters in the thick ascending limb of the Loop of Henle

Steps of the pathway:
- (K, Cl) -> (K, Cl) (promoted by KCC4 (Slc12a7))
- (Na, K, 2 Cl) -> (Na, K, 2 Cl) (promoted by NKCC2 (Slc12a1))
- Cl -> Cl + K
- ATP -> ADP
- K -> K (promoted by ROMK 2/3 (Kcnj1))
- 3 Na -> 3 Na
- 2 K -> 2 K
- (Na, H) <-> (Na, H) (promoted by NHE3 (Slc9a3))
- K Channels is linked to KCNK12:KCNQ1:KCNK13:KCNJ13:KCNJ16 complex
- (HCO3, Na) -> (HCO3, Na) (promoted by NBCn1 (Slc4a7))
- CO₂ -> (H, HCO3) (promoted by CA2)
- H₂O -> H₂O (promoted by Aquaporin 1 (Aqp1))

Also drawn, without a connecting line: NHE2 (Slc9a2); K

Gene products (19): Slc9a3, Slc4a7, Kcnj1, Slc12a1, Atp1a1, Clcnkb, Slc12a7, Aqp1, Ca2, Ca4, Atp1b1, Kcnk12, Kcnq1, Kcnk13, Kcnj13, Kcnj16, Fxyd2, Clcnka, Slc9a2

Small molecules: Na, K, 2 Cl, 2 K, 3 Na, H, CO₂, H₂O, HCO3, Cl, ATP, ADP

Diagram labels: Luminal side; Basolateral side
References:
- Hebert SC et al. (1984) Control of NaCl transport in the thick ascending limb. Am J Physiol. PMID 6377912
- Féraille E et al. (2001) Sodium-potassium-adenosinetriphosphatase-dependent sodium transport in the kidney: hormonal control. Physiol Rev. PMID 11152761
- Greger R (1985) Ion transport mechanisms in thick ascending limb of Henle's loop of mammalian nephron. Physiol Rev. PMID 2409564
- Hamilton KL et al. (2012) Basolateral membrane K+ channels in renal epithelial cells. Am J Physiol Renal Physiol. PMID 22338089
- Cabral PD et al. (2012) Membrane-associated aquaporin-1 facilitates osmotically driven water flux across the basolateral membrane of the thick ascending limb. Am J Physiol Renal Physiol. PMID 22674028
- Lee JW et al. (2015) Deep Sequencing in Microdissected Renal Tubules Identifies Nephron Segment-Specific Transcriptomes. J Am Soc Nephrol. PMID 25817355
- Mount DB (2014) Thick ascending limb of the loop of Henle. Clin J Am Soc Nephrol. PMID 25318757